Pathway figure: Key intrinsic immune evasion mechanisms exploited by HPV oncoproteins in keratinocytes (KCs)
Paper: Papillomavirus Immune Evasion Strategies Target the Infected Cell and the Local Immune System. Chenhao Zhou, et al. Front Oncol. 2019;9:682. PMC6688195, F1
Candidate Homo sapiens genes, from OCR of the figure and alias matching: EZH2, ME3, HDAC1, TRAF3, UCHL1, DNMT1, CXCL14, STAT2, STAT1, CGAS, IRF9, CD1D, TAP1, TLR9
Candidate Mus musculus genes, from OCR of the figure and alias matching: Ezh2, Me3, Hdac1, ac, Traf3, Uchl1, Dnmt1, Cxcl14, Stat2, Stat1, Cgas, Irf9, ci, Tap1, Tlr9, Cd1

Caption: The key intrinsic immune evasion mechanisms exploited by HPV oncoproteins in keratinocytes (KCs). (A) High-risk HPV E6 and E7 recruit histone modifying enzymes (EZH2, HDAC1, and JARID1B) and DNA methylation enzyme (DNMT1) to suppress TLR9 and CXCL14 transcription. E6 and E7 also bind to the adapter protein STING and ubiquitin ligase E6-AP, leading to downregulation of cGAS–STING cytosolic DNA sensing system and degradation of pro-IL-1β. (B) High-risk HPV E6 and E7 block pathogen recognition receptors (PRR) signal transduction cascades by upregulating the deubiquitinating enzyme Ubiquitin C-Terminal Hydrolase L1 (UCHL1) to inhibit TNF-receptor-associated factor 3 (TRAF3) activation, and by binding to interferon regulatory transcription factor (IRF) to prevent its transcriptional activity in the nucleus. E6 an E7 also interfere with IFN-α/β receptor (IFNAR) signaling pathway by binding to tyrosine kinase 2 (TYK2) to hamper phosphorylation of STAT1 and STAT2, and by interacting with IRF9 to prevent its binding to phosphorylated STAT1 and STAT2 for activating IFN-stimulated genes. (C) High-risk HPV E6 and E7 prevent the nuclear translocation of NF-κB via upregulation of UCHL1. E6 and E7 are also capable of binding to P300/CBP-associated factor (PCAF), a coactivator of NF-κB in the nucleus, thereby downregulating the NF-κB signaling pathway. (D) High-risk HPV E7 can interact with the major histocompatibility complex (MHC) I promoter, leading to repression of MHC I, LMP2, and TAP1 gene. In contrast, E5 reduces MHC I and CD1d expression by blocking the transport of MHC I and CD1d proteins to the cell surface via its interactions with host proteins in the Golgi complex and ER.
